Participants:
- (S)-leucinol [(S)-leucinol(1+)]: CHEBI:195498; formula C6H16NO, charge 1; SMILES CC(C)C[C@H]([NH3+])CO
- NAD(+) [NAD(1−)]: CHEBI:57540; formula C21H26N7O14P2, charge -1; SMILES NC(=O)c1ccc[n+]([C@@H]2O[C@H](COP(=O)([O-])OP(=O)([O-])OC[C@H]3O[C@@H](n4cnc5c(N)ncnc54)[C@H](O)[C@@H]3O)[C@@H](O)[C@H]2O)c1
- H2O [water]: CHEBI:15377; formula H2O, charge 0; SMILES O
- 1-hydroxy-4-methylpentan-2-one: CHEBI:195499; formula C6H12O2, charge 0; SMILES CC(C)CC(=O)CO
- NH4(+) [ammonium]: CHEBI:28938; formula H4N, charge 1; SMILES [NH4+]
- NADH [NADH(2−)]: CHEBI:57945; formula C21H27N7O14P2, charge -2; SMILES NC(=O)C1=CN([C@@H]2O[C@H](COP(=O)([O-])OP(=O)([O-])OC[C@H]3O[C@@H](n4cnc5c(N)ncnc54)[C@H](O)[C@@H]3O)[C@@H](O)[C@H]2O)C=CC1
- H(+) [hydron]: CHEBI:15378; formula H, charge 1; SMILES [H+]
Reaction SMILES (left to right): CC(C)C[C@H]([NH3+])CO.NC(=O)C1=CC=C[N+]([C@@H]2O[C@H](COP(=O)([O-])OP(=O)([O-])OC[C@H]3O[C@@H](N4C=NC5=C4N=CN=C5N)[C@H](O)[C@@H]3O)[C@@H](O)[C@H]2O)=C1.[H]O[H]>>CC(C)CC(=O)CO.[H][N+]([H])([H])[H].NC(=O)C1=CN([C@@H]2O[C@H](COP(=O)([O-])OP(=O)([O-])OC[C@H]3O[C@@H](N4C=NC5=C4N=CN=C5N)[C@H](O)[C@@H]3O)[C@@H](O)[C@H]2O)C=CC1.[H+]
Status: approved, chemically balanced.

Enzymes curated in Swiss-Prot (1 proteins, 1 organisms):
- Streptomyces virginiae (Streptomyces cinnamonensis): ADK75_29445, Amine dehydrogenase (A0A0L8M630; experimental)

These participants make up RHEA:77015: (S)-leucinol + NAD(+) + H2O = 1-hydroxy-4-methylpentan-2-one + NH4(+) + NADH + H(+)
Comment: Published in: Itoh, N., Yachi, C. and Kudome, T. Determining a novel NAD+-dependent amine dehydrogenase with a broad substrate range from Streptomyces virginiae IFO 12827: purification and characterization. Journal of Molecular Catalysis B: Enzymatic 10 (2000) 281–290. DOI:10.1016/S1381-1177(00)00111-9
